SNORD30 (Homo sapiens): relations recorded in Comparative Toxicogenomics Database

SNORD30 is affected by (-)-epigallocatechin 3-gallate [PMID 22079256]; Dasatinib [PMID 20579391]; aflatoxin B1 [PMID 27153756]; bisphenol A [PMID 29275510]; potassium chromate [PMID 22079256]; versicolorin A [PMID 32106047].